HNF4G (Homo sapiens): relations recorded in Comparative Toxicogenomics Database
Pathway Commons computed the links between genes from records about chemicals. Many just mean that two genes share a chemical or a treatment in the cited papers.

HNF4G changes the state of CASP1 [PMID 18403674, 18604214, 23263486]; CCL2 [PMID 19158351, 23263486]; IL1B [PMID 18403674, 18604214, 21051542, 23263486, 36850003]; IL1RN [PMID 23263486, 36850003]; IL6 [PMID 23263486, 36850003]; PARP1 [PMID 23263486, 31152818]; PYCARD [PMID 23263486, 29960001]; TGFB1 [PMID 23263486, 27542954].
HNF4G controls production of 7,9-dihydro-1H-purine-2,6,8(3H)-trione [PMID 23263486].
HNF4G is affected by 2,3,7,8-tetrachlorodibenzodioxine [PMID 20106945, 21632981]; 2-palmitoylglycerol [PMID 37199045]; 8-Br-cAMP [PMID 22079614]; N(alpha)-methyl-L-tryptophan [PMID 31054353]; aflatoxin B1 [PMID 20106945, 21632981, 27153756]; amiodarone [PMID 19774075]; aristolochic acid A [PMID 33212167]; benzo[a]pyrene [PMID 20106945, 21632981]; bisphenol A [PMID 31601247]; cisplatin [PMID 27392435]; cyclosporin A [PMID 20106945]; ethyl methanesulfonate [PMID 23649840]; formaldehyde [PMID 23649840]; methyl methanesulfonate [PMID 23649840]; paracetamol [PMID 22230336, 29067470, 33387578]; quercetin [PMID 21632981]; silicon dioxide [PMID 25895662]; sodium arsenite [PMID 29361514, 34032870]; valproic acid [PMID 29154799].